MNXR99345: Beta oxidation of fatty acid

Reaction: NADH + acetyl-CoA + FADH2 + C18:5 fatty acyl-coa, derived from C20:5 = (5Z,8Z,11Z,14Z,17Z)-eicosapentaenoyl-CoA + FAD + CoA + NAD(+) + H2O
Not balanced or not checked.

The same reaction in each source database:
- BiGG FAOXC205_5Z_8Z_11Z_14Z_17Zm (Beta oxidation of fatty acid): Acetyl-CoA + Flavin adenine dinucleotide reduced + H+ + Nicotinamide adenine dinucleotide - reduced + C18:5 fatty acyl-coa, derived from C20:5 = Coenzyme A + Flavin adenine dinucleotide oxidized + H2O H2O + Nicotinamide adenine dinucleotide + Timnodonyl coenzyme A
